LAMC1: innate immunity interactions
Curated in InnateDB. Organism: Homo sapiens.

LAMC1 interacts with ELAVL1 (physical association; LAMC1 rna). anti bait coimmunoprecipitation, epithelial cell, cervical cancer cell line, PMID 19322201
Phosphorylation of LAMC1 by SRPK1 (phosphorylation reaction; SRPK1 as enzyme, LAMC1 as enzyme target). protein kinase assay, PMID 23602568